thiosulfate oxidation IV (multienzyme complex)

Organisms with evidence: Allochromatium vinosum, Paracoccus pantotrophus
Source: MetaCyc
The source copy stores no step order; order and directions below are inferred from shared metabolites.

Steps:
1. a [SoxY protein]-S-sulfosulfanyl-L-cysteine + H2O => a [SoxY protein]-S-sulfanyl-L-cysteine + sulfate + H+ (EC 3.1.6.20; RXN-11952)
   enzyme: protein-S-thiocysteine sulfate hydrolase [Allochromatium vinosum], encoded by soxB (Q1W3E6); cofactors: Mn2+
   enzyme: protein-S-thiocysteine-sulfate hydrolase [Paracoccus pantotrophus], encoded by soxB (P72177); located in periplasm (sensu Gram-negative Bacteria)
   enzyme: SoxB [Paracoccus pantotrophus], encoded by soxA (O33434), soxX (Q9LCV0); located in periplasm (sensu Gram-negative Bacteria)
   follows step 3
2. a [SoxY protein]-S-sulfanyl-L-cysteine + intracellular S0 => a [SoxY protein]-L-cysteine + intracellular S0 (RXN-11955)
   enzyme: [SoxY protein]-L-cyteine-S-sulfane:polymeric sulfur sulfurtransferase [Allochromatium vinosum], encoded by soxL (D3RVS9)
3. a [SoxY protein]-L-cysteine + thiosulfate + 2 oxidized c-type cytochrome => a [SoxY protein]-S-sulfosulfanyl-L-cysteine + 2 reduced c-type cytochrome + 2 H+ (EC 2.8.5.2; RXN-11951)
   enzyme: protein-thiosulfate transferase [Allochromatium vinosum], encoded by soxA (Q1W3E4) + soxX (D3RVS6); cofactors: heme b
   enzyme: protein-thiosulfate transferase [Paracoccus pantotrophus], encoded by soxX (Q9LCV0) + soxA (O33434); located in periplasm (sensu Gram-negative Bacteria)

Genes (4): soxB, soxA, soxX, soxL

Identifier: PWY-6677
Synonyms: Sox enzyme system
Pathway class: Thiosulfate Oxidation
Expected taxonomic range: Thiotrichaceae; Chlorobi; Chromatiales
